Reaction: PMF (MNXM01) [side 1] + beta-D-glucose (MNXM1364060) [side 1] = PMF (MNXM01) [side 2] + beta-D-glucose (MNXM1364060) [side 2]
Mass and charge balanced. Transport between compartments.

The same reaction in each source database:
- ModelSEED: H+ [outside] + beta-D-Glucose [outside] = H+ [inside] + beta-D-Glucose [inside]

Names: TRANS-RXNBWI-115575.ce.maizeexp.GLC_GLC

Source identifiers: ModelSEED rxn29641
MetaNetX MNXR178926
